Ortholog: fumarate hydratase D
KEGG ortholog K01675
Symbol: fumD
EC: 4.2.1.2

Reactions catalysed:
* (S)-Malate <=> Fumarate + H2O (R01082)

Pathways:
* Citrate cycle (TCA cycle) (map00020)
* Pyruvate metabolism (map00620)
* Carbon fixation pathways in prokaryotes (map00720)
* Metabolic pathways (map01100)
* Biosynthesis of secondary metabolites (map01110)
* Microbial metabolism in diverse environments (map01120)

Functional classification:
* Enzymes > 4. Lyases > 4.2  Carbon-oxygen lyases > 4.2.1  Hydro-lyases > 4.2.1.2  fumarate hydratase

Genes in model organisms:
* Escherichia coli K-12 MG1655: fumD

Cross-references:
* GO: 0004333

References:
* Sevin DC et al. Nontargeted in vitro metabolomics for high-throughput identification of novel enzymes in Escherichia coli. Nat Methods 14:187-194 (2017) doi:10.1038/nmeth.4103
